# TSPY-like 3
KEGG ortholog K11286
Symbol: TSPYL3

Functional classification
KEGG Orthology (KO) > Brite Hierarchies > Protein families: genetic information processing > Chromosome and associated proteins
Chromosome and associated proteins > Eukaryotic type > Nucleosome assembly factors > Histone chaperones > NAPs (Nucleosome assembly proteins)

Genes in model organisms
Mus musculus (house mouse): Tspyl3
Rattus norvegicus (rat): Tspy26

References
Kim TY et al. Epigenomic profiling reveals novel and frequent targets of aberrant DNA methylation-mediated silencing in malignant glioma. Cancer Res 66:7490-501 (2006) PMID:16885346
